COS7 (SGD:S000002407)
GO-CAM causal activity model. Organism: Saccharomyces cerevisiae S288C.

Annotated activities:
- COS7 has cargo receptor activity [PMID 9560393]
- COS7 acts in protein transport to vacuole involved in ubiquitin-dependent protein catabolic process via the multivesicular body sorting pathway [PMID 25942624]
Other statements:
- COS7 (located in endosome) [PMID 25942624]
- COS7 (located in fungal-type vacuole) [PMID 26928762]
- COS7 (located in mitochondrion) [PMID 14576278]